MNXR195589: Tocopherol cyclase (delta)

Reaction: 2-Methyl-6-phytylquinol = delta-tocopherol
Not balanced or not checked.
EC numbers: 5.5.1.24 (tocopherol cyclase)

The same reaction in each source database:
- BiGG TCYD (Tocopherol cyclase (delta)): Delta-Tocopherol = 2-Methyl-6-phytylquinol
- BiGG TOCOPHS2 (Tocopherol cyclase (d)): Delta-Tocopherol = 2-Methyl-6-phytylquinol
